MNXR163145: Transport of TyrLeuArg, Extracellular

Reaction: PMF (MNXM01) [side 1] + Tyrosyl-Leucyl-Arginine (MNXM744965) [side 1] = PMF (MNXM01) [side 2] + Tyrosyl-Leucyl-Arginine (MNXM744965) [side 2]
Mass and charge balanced. Transport between compartments.
Compounds:
- PMF (MNXM01; mnx:PMF), H, charge 1, SMILES [H+]
- Tyrosyl-Leucyl-Arginine (MNXM744965; biggM:tyrleuarg), C21H35N6O5, charge 1, SMILES CC(C)C[C@H](NC(=O)[C@H](N)CC1=CC=C(O)C=C1)C(=O)N[C@H](CCCNC(N)=[NH2+])C(=O)O

The same reaction in each source database:
- BiGG TYRLEUARGt (Transport of TyrLeuArg, Extracellular): H+ [cytosol] + Tyrosyl-Leucyl-Arginine [cytosol] = H+ [extracellular] + Tyrosyl-Leucyl-Arginine [extracellular]
